Type: protein
Organism: Homo sapiens

Curated causal relations that act on it:
- glutamic acid (small molecule) up-regulates the activity of [this protein] by chemical activation.
  Evidence (PMID 25042998; Homo sapiens): Metabotropic glutamate receptors are class C G-protein-coupled receptors which respond to the neurotransmitter glutamate

Regulated entity: GRM7
Identifier: Q14831
Protein name: Metabotropic glutamate receptor 7